Ortholog: small nucleolar RNA SNORA79
KEGG ortholog K26319
Symbol: SNORA79, ACA65

## Functional classification
KEGG Orthology (KO) > Brite Hierarchies > Protein families: genetic information processing > Ribosome biogenesis
KEGG Orthology (KO) > Brite Hierarchies > RNA family > Non-coding RNAs
Ribosome biogenesis > Related small nucleolar RNAs > Box H/ACA snoRNAs > SnoRNAs involved in processing reactions
Non-coding RNAs > Small non-coding RNA > Small nucleolar RNA

## Genes in model organisms
Homo sapiens (human): SNORA79B, SNORA79
Mus musculus (house mouse): Gm25776, Gm23987, Gm25848
Rattus norvegicus (rat): 120093479, 120094015, 120094016, Snora79, 120102092

## References
Chen S et al. SIRT7-dependent deacetylation of the U3-55k protein controls pre-rRNA processing. Nat Commun 7:10734 (2016) PMID:26867678
